A KEGG ortholog group

## Functional classification
- KEGG Orthology (KO) > Brite Hierarchies > Protein families: signaling and cellular processes > Transporters
- Transporters > Solute carrier family (SLC) > SLC38: System A and System N sodium-coupled neutral amino acid transporter

Name of this ortholog: solute carrier family 38 (sodium-coupled neutral amino acid transporter), member 11
KEGG ortholog K14997
Symbol: SLC38A11

## Genes in model organisms
- Homo sapiens (human): SLC38A11
- Mus musculus (house mouse): Slc38a11
- Drosophila melanogaster (fruit fly): CG13743
- Saccharomyces cerevisiae (budding yeast): AVT2
- Rattus norvegicus (rat): Slc38a11
- Danio rerio (zebrafish): slc38a11

## Cross-references
- TC: 2.A.18.6

## References
- Schioth HB et al. Evolutionary origin of amino acid transporter families SLC32, SLC36 and SLC38 and physiological, pathological and therapeutic aspects. Mol Aspects Med 34:571-85 (2013) doi:10.1016/j.mam.2012.07.012
